MNXR119661: reaction in the MetaNetX namespace

Reaction: a reduced Cyc1 cytochrome [side 1] = an oxidized Cyc1 cytochrome [side 1] + e(-) [side 2]
Not balanced or not checked. Transport between compartments.

The same reaction in each source database:
- MetaCyc RXN-15833: an oxidized Cyc1 cytochrome [outside] + E- [inside] => a reduced Cyc1 cytochrome [outside]
